Reaction catalysed:
- beta-nicotinamide D-ribonucleotide + diphosphate = 5-phospho-alpha-D-ribose 1-diphosphate + nicotinamide + H(+)
Rhea reactions: beta-nicotinamide D-ribonucleotide + diphosphate = 5-phospho-alpha-D-ribose 1-diphosphate + nicotinamide + H(+) (RHEA:16149)
Pathways recorded on its proteins:
- Cofactor biosynthesis; NAD(+) biosynthesis; nicotinamide D-ribonucleotide from 5-phospho-alpha-D-ribose 1-diphosphate and nicotinamide (8)

Swiss-Prot proteins (8 in 8 organisms):
- Acinetobacter baylyi (strain ATCC 33305 / BD413 / ADP1): nadV (Q6FDK2)
- Homo sapiens (Human): NAMPT (P43490)
- Mus musculus (Mouse): Nampt (Q99KQ4)
- Mycoplasmoides genitalium (strain ATCC 33530 / DSM 19775 / NCTC 10195 / G37) (Mycoplasma genitalium): MG037 (P47283)
- Mycoplasmoides pneumoniae (strain ATCC 29342 / M129 / Subtype 1) (Mycoplasma pneumoniae): MPN_047 (P75067)
- Rattus norvegicus (Rat): Nampt (Q80Z29)
- Sus scrofa (Pig): NAMPT (Q52I78)
- Xanthomonas campestris pv. campestris (strain 8004): XC_0719 (A0A0H2X5R2)

This is EC 2.4.2.12, nicotinamide phosphoribosyltransferase.
Other names: NMN diphosphorylase; NMN pyrophosphorylase
Class: Transferases (EC 2.-.-.-) > Glycosyltransferases (EC 2.4.-.-) > Pentosyltransferases (EC 2.4.2.-)
